NRG3 (neuregulin 3)
Signalling relations curated in SPIKE. Organism: Homo sapiens.

- Interacts with: TAF1 (IP) [PMID 16713569]; COPB1 (IP) [PMID 16713569]; SIAH1 (IP) [PMID 16713569]